IgE - Ig kappa immunoglobulin complex, constant regions
Organism: Homo sapiens
Complex Portal accession: CPX-6969
Also called: IgA antibody complex
Assembly: Heterotetramer

Membrane-bound or secreted glycoprotein produced by B lymphocytes. In the recognition phase of humoral immunity, the membrane-bound immunoglobulins serve as receptors which, upon binding of a specific antigen, trigger the clonal expansion and differentiation of B lymphocytes into immunoglobulin-secreting plasma cells. Secreted immunoglobulins (also known as antibodies) mediate the effector phase of humoral immunity, which results in the elimination of bound antigens. IgE is associated with hypersensitivity, allergies and a response to parasitic worms. Binds with extremely high affinity to FcERI/MS4A2 (Q01362) which is expressed on mast cells, basophils, Langerhans cells and eosinophils, up-regulating the FceR on these cells.

Properties: Immunoglobulins consist of two heavy (H) and two light (L) chain subunits. All subunits both contain extracellular constant and variable domains; the variable domains are omitted from this entry as they are unique to each B cell. The antigen binding site is formed by three regions of sequence variability (the complementarity determining regions, or CDRs) of one heavy chain pairing with the three CDRs of its associated light chain. The variable domains are assembled by a process called V-(D)-J rearrangement and can then be subjected to somatic hypermutations which, after exposure to antigen and selection, allow affinity maturation for a particular antigen. Thus, each immunoglobulin has two antigen binding sites with remarkable affinity for a specific antigen.

Gene Ontology: plasma membrane (GO:0005886); adaptive immune response (GO:0002250); antigen binding (GO:0003823); immunoglobulin receptor binding (GO:0034987); B cell receptor signaling pathway (GO:0050853); extracellular space (GO:0005615); IgE immunoglobulin complex (GO:0071742)

Components:
IGKC (Immunoglobulin kappa constant, UniProt P01834), 2 copies
IGHE (Immunoglobulin heavy constant epsilon, UniProt P01854), 2 copies

Reactome: R-HSA-1591211
Evidence: biological system reconstruction evidence based on inference from background scientific knowledge used in manual assertion (ECO:0005547)
References: PMID 20176268